Alb: innate immunity interactions
Curated in InnateDB. Organism: Mus musculus.

Complex of 3 interactors (physical association; Alb dna). unspecified method, PMID 9811575; chromatin immunoprecipitation assay, hepatoma cell line, PMID 14521963